Organism: Penicillium crustosum PRB-2
Core enzymes: NRPS-PKS

Genes, in cluster order
- hppS (PCG10_010218; KAF7528682.1): nonribosomal peptide synthetase-polyketide synthase HppS

References: PMID 34286580, doi:10.1021/acs.jnatprod.1c00120

The cluster makes 4-hydroxy-6-(4-hydroxyphenyl)-alpha-pyrone (FunBGCs FBGC00561).